A compound

[Properties]
* Formula: C9H12
* Exact mass: 120.0939
* Mol weight: 120.1916

This compound is 3-Ethyltoluene.
KEGG compound C14522
Also called: 1-Methyl-3-ethylbenzene

[Cross-references]
* CAS: 620-14-4
* PubChem: 17395522
* ChEBI: 77512
* NIKKAJI: J43.560K
